# FMN regulon

Organism: Shewanella sp MR-4
Source: RegPrecise 3
Regulator type: RNA regulatory element
Size: 1 genes in 1 operons
Method: comparative genomics reconstruction; positions are relative to the first gene's start codon

Regulated operons:
- ribB. Element: GCTTGTCTCGTTATG... at -323 (score 39.2). Genes: ribB (Shewmr4_0135): 3,4-dihydroxy-2-butanone 4-phosphate synthase.

Biological process: Riboflavin biosynthesis
Effector: Flavin mononucleotide
Regulator family: RF00050
Regulog: FMN - Shewanellaceae
